EC 4.2.3.160: (2S,3R,6S,9S)-(-)-protoillud-7-ene synthase (BRENDA)

Rabe, P.; Rinkel, J.; Nubbemeyer, B.; Kollner, T.G.; Chen, F.; Dickschat, J.S. Terpene cyclases from social amoebae (2016), Angew. Chem. Int. Ed. Engl., 55, 15420-15423.
Organisms: Dictyostelium discoideum
Protein: TPS6 (Q54P86)
Substrates and products: (2E,6E)-farnesyl diphosphate -> (2S,3R,6S,9S)-(-)-protoillud-7-ene + diphosphate (no activity with geranyl diphosphate and geranylgeranyl diphosphate. The biosynthesis of (2S,3R,6S,9S)-(-)-protoillud-7-ene starts by 1,11-cyclization of (2E,6E)-farnesyl diphosphate to the humulyl cation. A 1,2-hydride shift and cyclization furnishes the protoilludyl cation that yields (2S,3R,6S,9S)-(-)-protoillud-7-ene upon deprotonation, while pentalenene is formed by dyotropic rearrangement and deprotonation; product: the major product is the sequiterpene (2S,3R,6S,9S)-()-protoillud-7-ene. Traces of pentalenene are also formed. (2S,3R,6S,9S)-()-protoillud-7-ene i.e. (2aS,4aS,7aS,7bR)-3,6,6,7b-tetramethyl-2,2a,4a,5,6,7,7a,7b-octahydro-1H-cyclobuta[e]indene)
Names used: TPS6

Chen, X.; Kollner, T.G.; Jia, Q.; Norris, A.; Santhanam, B.; Rabe, P.; Dickschat, J.S.; Shaulsky, G.; Gershenzon, J.; Chen, F. Terpene synthase genes in eukaryotes beyond plants and fungi: occurrence in social amoebae (2016), Proc. Natl. Acad. Sci. USA, 113, 12132-12137.
Organisms: Dictyostelium discoideum
Protein: TPS6 (Q54P86)
Natural substrates and products: (2E,6E)-farnesyl diphosphate -> (2S,3R,6S,9S)-(-)-protoillud-7-ene + diphosphate (one possible function of volatile terpenes emitted from Dictyostelium discoideum is to attract other organisms to facilitate spore dispersal, resembling the function of volatile terpenes from the fruiting bodies of fungi)
Substrates and products: (2E,6E)-farnesyl diphosphate -> (2S,3R,6S,9S)-(-)-protoillud-7-ene + diphosphate (product: (2S,3R,6S,9S)-(-)-protoillud-7-ene i.e. (2aS,4aS,7aS,7bR)-3,6,6,7b-tetramethyl-2,2a,4a,5,6,7,7a,7b-octahydro-1H-cyclobuta[e]indene)
Function: physiological function (one possible function of volatile terpenes emitted from Dictyostelium discoideum is to attract other organisms to facilitate spore dispersal, resembling the function of volatile terpenes from the fruiting bodies of fungi)
Expression: up-regulated (each terpene synthase gene of Dictyostelium discoideum is expressed at different times during multicellular development. As Dictyostelium discoideum begins to starve (0 h), mRNA of DdTPS6 is present at detectable but low level. The mRNA abundance increases during development. During culmination (from 18 to 24 h) DdTPS6 mRNA accumulates to higher levels, reaching a peaks at the ultimate stage of mature fruiting body (24 h))
Cloning: heterologously expressed in Escherichia coli
Names used: TPS6